Moleskin is essential for the formation of the myotendinous junction
Moleskin is essential for the formation of the myotendinous junction in Drosophila. Ze (Cindy) Liu, et al. Dev Biol. ;359(2):176-189. PMC4066395, F10

(A) In WT embryos, mature muscles associate with their corresponding tendon cells via an ECM-rich matrix (shown in blue) between the cells. Msk is required in the muscle and functions via secreted Vein to affect tendon cell function. Binding of Vein to the tendon-expressed Egfr activates a signaling cascade through activated MAPK. Activated MAPK translocates to the nucleus and with SrA, activates downstream genes to induce terminal differentiation in the tendon cells. Tight association of the muscle-expressed αPS2βPS integrin heterodimer to ECM proteins (such as the SrA target Tsp) is essential to withstand the force of muscle contraction. Msk may directly affect Vein secretion, accumulation and/or localization at the site of the muscle-tendon attachment site. Alternatively, Msk may affect Vein activity indirectly by modulating integrin-mediated adhesion. This adhesive function is required for Vein to properly activate the Egfr signaling pathway in the tendon cells. The effect of Msk on integrin-mediated adhesion may be direct or occur via phosphoproteins such as pFAK. Solid arrows denote previously published studies. Dotted arrows represent potential role(s) of Msk based upon our results. (B) In msk mutants, the ECM matrix (blue) is reduced in size and the muscle is no longer attached at the muscle-tendon attachment site. Terminal tendon cell differentiation does not occur as Sr and activated MAPK are dramatically reduced. Subsequently, Tsp expression and secretion is reduced, presumably resulting in smaller attachment sites. Within the muscle cells, pFAK is absent. Here, dotted lines and arrows denote a loss of protein and/or function due to a decrease in Msk protein.

Text mining of the figure suggests these Drosophila melanogaster genes: Tsp, sra, msk, Egfr
